EC 3.4.21.9: enteropeptidase (BRENDA) (part 1 of 4)
Reaction: Activation of trypsinogen by selective cleavage of Lys6-/-Ile bond
Class: Hydrolases > Acting on peptide bonds (peptidases) > Serine endopeptidases
Synonyms: peptidase, entero-, enterokinase, EC 3.4.4.8, BEK, HEK, human enteropeptidase, bovine enteropeptidase, Chinese bovine enterokinase, EKL-His6, EK, recombinant enterokinase light chain, rEKL, recombinant His-tagged enterokinase light chain, rEKL/His, recombinant bovine enterokinase catalytic subunit protein, Chinese northern yellow bovine enterokinase catalytic subunit, EKL, natural enteropeptidase, EP 118-1035, native enterokinase, porcine enterokinase, enteropeptidase, enteropeptidase light chain, enterokinase light chain, bovine enterokinase light chain, sBEKLC, EP-1, HEP, BEP, PRSS7, TMPRSS15, L-HEP, L-BEP, EPL, L-HEK, EKLC

Protein in Homo sapiens: studied in [Grant 1984, Magee 1981, Brodrick 1978, Miyoshi 1990, Mann 1994, Light 1989, Mikhailova 2005, Nemoda 2005, Gasparian 2006, Gasparian 2007, Boulware 2006, Mikhailova 2007, Makarova 2010, Choi 2011, Gasparian 2011, Gasparian 2013, Ostapchenko 2012, Prohaska 2012]; 2 isoenzymes [Grant 1976]; TMPRSS15 (P98073) (light chain) [Gasparian 2003]; TMPRSS15 (P98073) [Pepeliaev 2011, Simeonov 2011, Jirickova 2015, Smith 2013, Simeonov 2012, Melicherova 2017, Niu 2015, Hayashi 2018]
Natural substrates and products in Homo sapiens: Trypsinogen + H2O -> ? (rapid activation of trypsinogen in pancreatic juice. The enzyme has a key permissive role in protein digestion and plays an essential part in the zymogen mechanism that protects the pancreas from self-destruction) [Grant 1984]; Trypsinogen + H2O -> ? (enterokinase deficiency is a distinct clinical entity characterized by diarrhea, failure to thrive, hypoproteinemia, and edema. Acquired enterokinase deficiency may occur in some diffuse small bowel diseases. Steatorhea of cellac sprue may be due partly to the fact that deficiency of secretin and cholecystokinin may interfere with the action of enterokinase) [Mann 1994]; Trypsinogen + H2O -> ? (physiological activator of trypsinogen) [Light 1989]; Trypsinogen + H2O -> ? [Mikhailova 2005]; trypsinogen + H2O -> trypsin (activation by by endoproteolytic cleavage) [Pepeliaev 2011]; trypsinogen + H2O -> trypsin + ? (recognition sequence (Asp)4-Lys) [Gasparian 2013]; trypsinogen + H2O -> trypsin + ? (cleavage after the sequence DDDDK) [Ostapchenko 2012]; trypsinogen + H2O -> trypsin + ? [Jirickova 2015, Prohaska 2012, Simeonov 2012, Hayashi 2018]; protein C inhibitor + H2O -> ? [Prohaska 2012]; trypsinogen + H2O -> trypsin + ? (cleavage sequence DDDDK-X) [Smith 2013]
Substrates and products in Homo sapiens: benzoyl-Arg ethyl ester + H2O -> benzoyl-Arg + ethanol [Grant 1984]; Gly-Asp-Asp-Asp-Asp-Lys-2-naphthylamide + H2O -> Gly-Asp-Asp-Asp-Asp-Lys + 2-naphthylamine [Grant 1984, Gasparian 2003, Gasparian 2011, Jirickova 2015]; Nalpha-acetyltrypsinogen + H2O -> Nalpha-acetylactivation peptides + trypsin [Grant 1984]; Tosyl-Arg methyl ester + H2O -> Tosyl-Arg + methanol [Grant 1984]; tosyl-Lys methyl ester + H2O -> tosyl-Lys + methanol [Grant 1984]; trypsinogen + H2O -> trypsin + ? [Grant 1984, Magee 1981]; trypsinogen + H2O -> trypsin + ? (human cationic trypsinogen is activated much more readily than bovine trypsinogen) [Brodrick 1978]; trypsinogen + H2O -> trypsin + ? (specificity for the sequence (Asp)4-Lys-Ile) [Light 1989]; fusion protein Trx/hEGF + H2O -> ? (the fusion protein Trx/hEGF contains an inter-domain enteropeptidase recognition site) [Gasparian 2003]; fusion protein Trx/hIL-13 + H2O -> ? (the fusion protein Trx/hIL-13 contains an inter-domain enteropeptidase recognition site) [Gasparian 2003]; thiobenzyl benzyloxy-carbonyl-L-lysinate + H2O -> ? [Gasparian 2003]; G5DKF(NO2)G + H2O -> ? [Mikhailova 2005]; GD4KF(NO2)G + H2O -> ? [Mikhailova 2005]; glycyl-tetra-L-aspartyl-L-lysine beta-naphthylamide + H2O -> glycyl-tetra-L-aspartyl-L-lysine + beta-naphthylamine [Mikhailova 2005]; LTAEEKA + H2O -> ? [Mikhailova 2005]; LTAEEKAAV + H2O -> ? [Mikhailova 2005]; N-alpha-benzyloxycarbonyl-L-lysine thiobenzyl ester + H2O -> N-alpha-benzyloxycarbonyl-L-lysine + benzylmercaptane [Mikhailova 2005]; N-alpha-benzyloxycarbonyl-L-lysine thiobenzyl ester + H2O -> N-alpha-benzyloxycarbonyl-L-lysine + phenylmethanethiol [Mikhailova 2005]; A4-mutant trypsinogen + H2O -> ? [Nemoda 2005]; human cationic trypsinogen + H2O -> ? [Nemoda 2005]; benzyloxycarbonyl-L-alanine-X-L-arginine-p-nitroanilide + H2O -> p-nitroaniline + benzyloxycarbonyl-L-alanine-X-L-arginine (Z-Ala-X-Arg-pNA) [Gasparian 2006]; formyl-Ala-Phe-Arg-4-nitroanilide + H2O -> 4-nitroaniline + formyl-Ala-Phe-Arg [Gasparian 2006]; formyl-Ala-Phe-Lys-4-nitroanilide + H2O -> 4-nitroaniline + formyl-Ala-Phe-Lys [Gasparian 2006]; Gly-Asp-Asp-Asp-Asp-Lys-2-naphthylamide + H2O -> Gly-Asp-Asp-Asp-Asp-Lys + 2-naphthylamine (GD4K-na) [Gasparian 2006]; thiobenzyl benzyloxycarbonyl-L-lysinate + H2O -> 3-carboxy-4-nitrothiophenoxide + ? (Z-Lys-SBzl) [Gasparian 2006]; thioredoxin-human epidermal growth factor fusion protein + H2O -> thioredoxin + human epidermal growth factor (Trx/hEGF) [Gasparian 2006]
Substrates and products in Homo sapiens: Z-Ala-Ala-Arg-p-nitroanilide + H2O -> p-nitroaniline + Z-Ala-Ala-Arg [Gasparian 2006]; Z-Ala-Leu-Arg-p-nitroanilide + H2O -> p-nitroaniline + Z-Ala-Leu-Arg [Gasparian 2006]; Z-Ala-Met-Arg-p-nitroanilide + H2O -> p-nitroaniline + Z-Ala-Met-Arg [Gasparian 2006]; Z-Ala-Phe-Arg-p-nitroanilide + H2O -> p-nitroaniline + Z-Ala-Phe-Arg [Gasparian 2006]; Z-Ala-Trp-Arg-p-nitroanilide + H2O -> Z-Ala-Trp-Arg + 4-nitroaniline [Gasparian 2006]; Z-Ala-Tyr-Arg-p-nitroanilide + H2O -> p-nitroaniline + Z-Ala-Tyr-Arg [Gasparian 2006]; Z-Gly-Pro-Arg-p-nitroanilide + H2O -> p-nitroaniline + Z-Gly-Pro-Arg [Gasparian 2006]; Z-Pro-Phe-Arg-p-nitroanilide + H2O -> p-nitroaniline + Z-Pro-Phe-Arg [Gasparian 2006]; thioredoxin-tumor necrosis factor-related apoptosis-inducing ligand fusion protein + H2O -> thioredoxin + tumor necrosis factor-related apoptosis-inducing ligand (trx/TRAIL; product: enteropeptidase is used to cleave TRAIL from thioredoxin at enzyme-substrate molar ratio of 1 : 30,000) [Gasparian 2007]; AAVERW-streptavidin-R-phycoerythrin conjugate + H2O -> AAVERW + streptavidin-R-phycoerythrin conjugate (peptide conjugated to fluorescent probe streptavidin-conjugated phycoerythrin) [Boulware 2006]; DDDK-SA-PE + H2O -> DDDK + SA-PE (Asp-Asp-Asp-Asp-Lys-fluorescent probe streptavidin-conjugated phycoerythrin) [Boulware 2006]; DDRRAG-SA-PE + H2O -> DDRRAG + SA-PE (peptide conjugated to fluorescent probe streptavidin-conjugated phycoerythrin) [Boulware 2006]; DRARVW-SA-PE + H2O -> DRARVW + SA-PE (peptide conjugated to fluorescent probe streptavidin-conjugated phycoerythrin) [Boulware 2006]; EYDRQL-SA-PE + H2O -> EYDRQL + SA-PE (peptide conjugated to fluorescent probe streptavidin-conjugated phycoerythrin) [Boulware 2006]; MHGERM-SA-PE + H2O -> MHGERM + SA-PE (peptide conjugated to fluorescent probe streptavidin-conjugated phycoerythrin) [Boulware 2006]; MSGERM-SA-PE + H2O -> MSGERM + SA-PE (peptide conjugated to fluorescent probe streptavidin-conjugated phycoerythrin) [Boulware 2006]; SERAAAG-SA-PE + H2O -> SERAAAG + SA-PE (peptide conjugated to fluorescent probe streptavidin-conjugated phycoerythrin) [Boulware 2006]; SGDRMW-SA-PE + H2O -> SGDRMW + SA-PE (peptide conjugated to fluorescent probe streptavidin-conjugated phycoerythrin, exhibits a 17 fold faster cleavage time than DDDK) [Boulware 2006]; SGERMMG-SA-PE + H2O -> SGERMMG + SA-PE (peptide conjugated to fluorescent probe streptavidin-conjugated phycoerythrin) [Boulware 2006]; VDYRFL-SA-PE + H2O -> VDYRFL + SA-PE (peptide conjugated to fluorescent probe streptavidin-conjugated phycoerythrin) [Boulware 2006]
Substrates and products in Homo sapiens: VLDRWM-SA-PE + H2O -> VLDRWM + SA-PE (peptide conjugated to fluorescent probe streptavidin-conjugated phycoerythrin) [Boulware 2006]; VRDYRM-SA-PE + H2O -> VRDYRM + SA-PE (peptide conjugated to fluorescent probe streptavidin-conjugated phycoerythrin) [Boulware 2006]; APFDDDDKIVGG + H2O -> ? (N-terminal dodecapeptides of human cationic trypsinogen) [Mikhailova 2007]; trypsinogen + H2O -> trypsin [Mikhailova 2007]; GD4K 2-naphthylamide + H2O -> ? [Choi 2011]; GD4K 7-amido-4-methylcoumarin + H2O -> ? [Choi 2011]; enteropeptidase cleaves the C-terminal end of the substrate recognition sequence Asp-Asp-Asp-Asp-Lys, D4K. Usage of GD4K-conjugated 7-amino-4-methylcoumarin or GD4K-conjugated 2-naphthylamine as a fluorogenic substrates in the assay for enteropeptidase [Choi 2011]; trypsinogen + H2O -> trypsin (the enzyme cleaves after lysine residue if the Lys is preceded by four Asp and not followed by a Pro, and it shows high specificity of the target site. The light chain represents the catalytic enzyme subunit) [Pepeliaev 2011]; formyl-Ala-Phe-Arg-4-nitroanilide + H2O -> ? (a chromogenic peptide substrates) [Gasparian 2011]; formyl-Ala-Phe-Lys-4-nitroanilide + H2O -> ? (a chromogenic peptide substrates) [Gasparian 2011]; high degree of cleavage specificity is exhibited by enteropeptidase [Gasparian 2011]; thiobenzyl benzyloxy-carbonyl-L-lysinate + H2O -> 3-carboxy-4-nitrophenoxide + ? [Gasparian 2011]; GDDDDK-2-naphthylamide + H2O -> GDDDDK + 2-naphthylamine [Gasparian 2013]; benzyl-L-Arg-2-naphthylamide + H2O -> ? [Ostapchenko 2012]; GD4R-4-nitroanilide + H2O -> ? [Smith 2013]; GDDDDK-4-nitroanilide + H2O -> GDDDDK + 4-nitroaniline [Smith 2013]; Z-Lys-SBzl + H2O -> ? [Smith 2013]; Gly-L-Asp-L-Asp-L-Asp-L-Asp-L-Lys-2-naphthylamide + H2O -> Gly-L-Asp-L-Asp-L-Asp-L-Asp-L-Lys + 2-naphthylamine [Melicherova 2017]; Gly-(L-Asp)4-L-Lys-2-naphthylamide + H2O -> Gly-(L-Asp)4-L-Lys + 2-naphthylamine [Niu 2015]; Melittin + H2O -> ? [Niu 2015]
Metals and ions in Homo sapiens: Ca2+ (50 mM, 3fold activation of hydrolysis of substrates of the general type GD4KX) [Mikhailova 2005]; Ca2+ (optimal at 0.02mM, inhibitory at 10 mM) [Gasparian 2006]; K+ (activating, thiobenzyl benzyloxycarbonyl-L-lysinate as non-specific substrate) [Gasparian 2006]; Na+ (activating, thiobenzyl benzyloxycarbonyl-L-lysinate as non-specific substrate) [Gasparian 2006]; Ca2+ (required) [Gasparian 2011]; Ca2+ (CaCl2 enhances enzyme activity at 0.02 mM) [Smith 2013]
Inhibitors (-) in Homo sapiens: Soybean trypsin inhibitor [Gasparian 2003, Gasparian 2013]; Ca2+ (slight inhibition of substrates with one or two Asp/Glu residues at P2-P3 positions) [Mikhailova 2005]; antipain (85-95% loss of activtity) [Gasparian 2006]; Aprotinin (40-90% loss of activtity) [Gasparian 2006]; benzamidine (75-92% loss of activtity) [Gasparian 2006]; bestatin (7% loss of activtity) [Gasparian 2006]; chymostatin (20% loss of activtity) [Gasparian 2006]; dithiothreitol (10% loss of activity, thiobenzyl benzyloxycarbonyl-L-lysinate as substrate) [Gasparian 2006]; E-64 (50-85% loss of activtity) [Gasparian 2006]; ethanol (80-40% loss of activity, thiobenzyl benzyloxycarbonyl-L-lysinate as substrate) [Gasparian 2006]; imidazole (90-30% loss of activity, thiobenzyl benzyloxycarbonyl-L-lysinate as substrate) [Gasparian 2006]; leupeptin (94% loss of activtity) [Gasparian 2006]; EDTA not inhibitory [Gasparian 2006]; N-tosyl-L-lysine chloromethyl ketone (13% loss of activtity) [Gasparian 2006]; NaCl (at 100 and 250 mM, Gly-Asp-Asp-Asp-Asp-Lys-?-naphthylamide as substrate) [Gasparian 2006]; pepstatin (5% loss of activtity) [Gasparian 2006]; pepstatin A (5% loss of activtity) [Gasparian 2006]; PMSF (50% loss of activtity) [Gasparian 2006]; SDS (40-70% loss of activity, thiobenzyl benzyloxycarbonyl-L-lysinate as substrate) [Gasparian 2006]; Soybean trypsin inhibitor (40-90% loss of activtity) [Gasparian 2006]; Triton X-100 (30-80% loss of activity, thiobenzyl benzyloxycarbonyl-L-lysinate as substrate) [Gasparian 2006]; Tween-20 (20-75% loss of activity, thiobenzyl benzyloxycarbonyl-L-lysinate as substrate) [Gasparian 2006]; Urea (50-70% loss of activity, thiobenzyl benzyloxycarbonyl-L-lysinate as substrate) [Gasparian 2006]; Ca2+ (50% inhibition at 10 mM) [Choi 2011]; Protein C inhibitor (low molecular weight and unfractionated heparin slightly reduce the inhibitory effect of protein C inhibitor) [Prohaska 2012]; basic pancreatic trypsin inhibitor (reversible inhibition) [Smith 2013]
Ki in Homo sapiens: 0.0000023 mM for Soybean trypsin inhibitor (pH 8.4, 37°C) [Gasparian 2003]; 0.0000461 mM for basic pancreatic trypsin inhibitor (wild type enzyme, in 100 mM Tris, 0.02 mM CaCl2, 0.01% (v/v) Triton X-100, 10% (v/v) DMSO, pH 8.0, at 22°C) [Smith 2013]; 0.0000632 mM for basic pancreatic trypsin inhibitor (mutant enzyme R96Q, in 100 mM Tris, 0.02 mM CaCl2, 0.01% (v/v) Triton X-100, 10% (v/v) DMSO, pH 8.0, at 22°C) [Smith 2013]; 0.000228 mM for basic pancreatic trypsin inhibitor (mutant enzyme Y174R, in 100 mM Tris, 0.02 mM CaCl2, 0.01% (v/v) Triton X-100, 10% (v/v) DMSO, pH 8.0, at 22°C) [Smith 2013]
KM in Homo sapiens: 0.0072 mM for Trypsinogen (human trypsinogen) [Brodrick 1978]; 0.14 mM for thiobenzyl benzyloxy-carbonyl-L-lysinate (pH 8.4, 37°C) [Gasparian 2003]; 0.16 mM for Gly-Asp-Asp-Asp-Asp-Lys-2-naphthylamide (pH 8.4, 37°C) [Gasparian 2003]; 0.16 mM for GD4KF(NO2)G (50 mM Ca2+, pH 8.0, 37°C) [Mikhailova 2005]; 0.2 mM for glycyl-tetra-L-aspartyl-L-lysine beta-naphthylamide (50 mM Ca2+, pH 8.0, 37°C) [Mikhailova 2005]; 0.525 mM for glycyl-tetra-L-aspartyl-L-lysine beta-naphthylamide (pH 8.0, 37°C) [Mikhailova 2005]; 596 mM for N-alpha-benzyloxycarbonyl-L-lysine thiobenzyl ester + (37°C, pH 8.0) [Mikhailova 2005]; 0.0014 mM for human cationic trypsinogen (37 °C, 100 mM Tris-HCl pH 8.0, 1mM CaCl2, 120 nM soybean trypsin inhibitor, 0.13 nM human enteropeptidase) [Nemoda 2005]; 0.0021 mM for A4-mutant trypsinogen (37 °C, 100 mM Tris-HCl (pH 8.0), 1 mM CaCl2, 120 nM soybean trypsin inhibitor, 0.13 nM human enteropeptidase) [Nemoda 2005]; 0.0072 mM for human cationic trypsinogen (25 °C, 28 mM sodium succinate (pH 5.6), 10 mM CaCl2) [Nemoda 2005]; 0.034 mM for Gly-Asp-Asp-Asp-Asp-Lys-naphthylamide (in presence of 0.02 mM CaCl2) [Gasparian 2006]; 0.067 mM for Z-Ala-Phe-Arg-nitroanilide [Gasparian 2006]; 0.076 mM for N-formyl-Ala-Phe-Arg-4-nitroanilide [Gasparian 2006]; 0.08 mM for Gly-Asp-Asp-Asp-Asp-Lys-naphthylamide (in presence of 1mM EDTA) [Gasparian 2006]; 0.091 mM for Z-Gly-Pro-Arg-nitroanilide [Gasparian 2006]; 0.109 mM for Z-Ala-Tyr-Arg-nitroanilide [Gasparian 2006]; 0.14 mM for thiobenzyl benzyloxycarbonyl-L-lysinate [Gasparian 2006]; 0.167 mM for N-formyl-Ala-Phe-Lys-4-nitroanilide [Gasparian 2006]; 0.234 mM for Z-Ala-Leu-Arg-nitroanilide [Gasparian 2006]; 0.24 mM for Z-Ala-Trp-Arg-nitroanilide [Gasparian 2006]; 0.265 mM for Z-Pro-Phe-Arg-nitroanilide [Gasparian 2006]; 0.356 mM for Z-Ala-Ala-Arg-nitroanilide [Gasparian 2006]; 0.42 mM for Z-Ala-Met-Arg-nitroanilide [Gasparian 2006]; 0.0647 mM for APFDDDDKIVGG (EP light chain) [Mikhailova 2007]; 0.025 mM for GD4K 7-amido-4-methylcoumarin (pH 8.4, 35°C) [Choi 2011]; 0.5-0.6 mM for GD4K 2-naphthylamide (pH 8.4, 35°C) [Choi 2011]; 0.034 mM for Gly-Asp-Asp-Asp-Asp-Lys-2-naphthylamide (pH 8.4, 37°C) [Gasparian 2011]; 0.076 mM for formyl-Ala-Phe-Arg-4-nitroanilide (pH 8.4, 25°C) [Gasparian 2011]; 0.14 mM for thiobenzyl benzyloxy-carbonyl-L-lysinate (pH 8.4, 25°C) [Gasparian 2011]; 0.167 mM for formyl-Ala-Phe-Lys-4-nitroanilide (pH 8.4, 25°C) [Gasparian 2011]; 0.019 mM for GDDDDK-2-naphthylamide (phage-bound enteropeptidase catalytic subunit, in 25 mM Tris-HCl (pH 8.4), at 37°C) [Gasparian 2013]
KM in Homo sapiens: 0.02 mM for GDDDDK-2-naphthylamide (soluble enzyme, in 25 mM Tris-HCl (pH 8.4), at 37°C) [Gasparian 2013]; 0.123 mM for Gly-Asp-Asp-Asp-Asp-Lys-2-naphthylamide (value obtained by fluorescence spectroscopy, pH not specified in the publication, at 37°C) [Jirickova 2015]; 0.143 mM for Gly-Asp-Asp-Asp-Asp-Lys-2-naphthylamide (value obtained by impedance spectroscopy, pH not specified in the publication, at 37°C) [Jirickova 2015]; 0.00258 mM for GD4R-4-nitroanilide (mutant enzyme Y174R, in 100 mM Tris, 0.02 mM CaCl2, 0.01% (v/v) Triton X-100, 10% (v/v) DMSO, pH 8.0, at 22°C) [Smith 2013]; 0.00629 mM for GD4R-4-nitroanilide (wild type enzyme, in 100 mM Tris, 0.02 mM CaCl2, 0.01% (v/v) Triton X-100, 10% (v/v) DMSO, pH 8.0, at 22°C) [Smith 2013]; 0.0179 mM for GDDDDK-4-nitroanilide (mutant enzyme Y174R, in 100 mM Tris, 0.02 mM CaCl2, 0.01% (v/v) Triton X-100, 10% (v/v) DMSO, pH 8.0, at 22°C) [Smith 2013]; 0.018 mM for GD4R-4-nitroanilide (mutant enzyme R96Q, in 100 mM Tris, 0.02 mM CaCl2, 0.01% (v/v) Triton X-100, 10% (v/v) DMSO, pH 8.0, at 22°C) [Smith 2013]; 0.0298 mM for GDDDDK-4-nitroanilide (wild type enzyme, in 100 mM Tris, 0.02 mM CaCl2, 0.01% (v/v) Triton X-100, 10% (v/v) DMSO, pH 8.0, at 22°C) [Smith 2013]; 0.165 mM for Z-Lys-SBzl (mutant enzyme R96Q, in 100 mM Tris, 0.02 mM CaCl2, 0.01% (v/v) Triton X-100, 10% (v/v) DMSO, pH 8.0, at 22°C) [Smith 2013]; 0.172 mM for Z-Lys-SBzl (mutant enzyme Y174R, in 100 mM Tris, 0.02 mM CaCl2, 0.01% (v/v) Triton X-100, 10% (v/v) DMSO, pH 8.0, at 22°C) [Smith 2013]; 0.19 mM for Z-Lys-SBzl (wild type enzyme, in 100 mM Tris, 0.02 mM CaCl2, 0.01% (v/v) Triton X-100, 10% (v/v) DMSO, pH 8.0, at 22°C) [Smith 2013]; 0.276 mM for GDDDDK-4-nitroanilide (mutant enzyme R96Q, in 100 mM Tris, 0.02 mM CaCl2, 0.01% (v/v) Triton X-100, 10% (v/v) DMSO, pH 8.0, at 22°C) [Smith 2013]; 0.108 mM for Gly-L-Asp-L-Asp-L-Asp-L-Asp-L-Lys-2-naphthylamide (at pH 8.0 and 37°C) [Melicherova 2017]
kcat in Homo sapiens: 2.8 s-1 for Trypsinogen (human trypsinogen) [Brodrick 1978]; 115 s-1 for Gly-Asp-Asp-Asp-Asp-Lys-2-naphthylamide (pH 8.4, 37°C) [Gasparian 2003]; 133 s-1 for thiobenzyl benzyloxy-carbonyl-L-lysinate (pH 8.4, 37°C) [Gasparian 2003]; 0.07 s-1 for LTAEEKA (pH 8.0, 37°C) [Mikhailova 2005]; 0.97 s-1 for G5DKF(NO2)G (50 mM Ca2+, pH 8.0, 37°C) [Mikhailova 2005]; 0.97 s-1 for glycyl-tetra-L-aspartyl-L-lysine beta-naphthylamide (50 mM Ca2+, pH 8.0, 37°C) [Mikhailova 2005]; 0.99 s-1 for GD4KF(NO2)G (50 mM Ca2+, pH 8.0, 37°C) [Mikhailova 2005]; 16.67 s-1 for glycyl-tetra-L-aspartyl-L-lysine beta-naphthylamide (50 mM Ca2+, pH 8.0, 37°C) [Mikhailova 2005]; 17.33 s-1 for G5DKF(NO2)G (50 mM Ca2+, pH 8.0, 37°C) [Mikhailova 2005]; 17.83 s-1 for GD4KF(NO2)G (50 mM Ca2+, pH 8.0, 37°C) [Mikhailova 2005]; 21.5 s-1 for glycyl-tetra-L-aspartyl-L-lysine beta-naphthylamide (pH 8.0, 37°C) [Mikhailova 2005]; 111 s-1 for N-alpha-benzyloxycarbonyl-L-lysine thiobenzyl ester (37°C, pH 8.0) [Mikhailova 2005]; 2.3 s-1 for human cationic trypsinogen (25°C, 28 mM sodium succinate (pH 5.6), 10 mM CaCl2) [Nemoda 2005]; 2.3 s-1 for human cationic trypsinogen (0.00036 1/sec/mg, incubates 30 min at 37°C, pH 9.0, spectrophotometrically measured at 415 nm) [Nemoda 2005]; 11.2 s-1 for A4-mutant trypsinogen (37 °C, 100 mM Tris-HCl (pH 8.0), 1 mM CaCl2, 120 nM soybean trypsin inhibitor, 0.13 nM enteropeptidase) [Nemoda 2005]; 35.1 s-1 for human cationic trypsinogen (37 °C, 100 mM Tris-HCl pH 8.0, 1mM CaCl2, 120 nM soybean trypsin inhibitor, 0.13 nM enteropeptidase) [Nemoda 2005]; 24.9 s-1 for GD4K 2-naphthylamide (pH 8.4, 35°C) [Choi 2011]; 64.8 s-1 for GD4K 7-amido-4-methylcoumarin (pH 8.4, 35°C) [Choi 2011]; 18.2 s-1 for formyl-Ala-Phe-Lys-4-nitroanilide (pH 8.4, 25°C) [Gasparian 2011]; 23.5 s-1 for formyl-Ala-Phe-Arg-4-nitroanilide (pH 8.4, 25°C) [Gasparian 2011]; 118 s-1 for Gly-Asp-Asp-Asp-Asp-Lys-2-naphthylamide (pH 8.4, 37°C) [Gasparian 2011]; 133 s-1 for thiobenzyl benzyloxy-carbonyl-L-lysinate (pH 8.4, 25°C) [Gasparian 2011]; 92 s-1 for GDDDDK-2-naphthylamide (soluble enzyme, in 25 mM Tris-HCl (pH 8.4), at 37°C) [Gasparian 2013]; 115 s-1 for GDDDDK-2-naphthylamide (phage-bound enteropeptidase catalytic subunit, in 25 mM Tris-HCl (pH 8.4), at 37°C) [Gasparian 2013]; 98 s-1 for Gly-Asp-Asp-Asp-Asp-Lys-2-naphthylamide (value obtained by fluorescence spectroscopy, pH not specified in the publication, at 37°C) [Jirickova 2015]; 121 s-1 for Gly-Asp-Asp-Asp-Asp-Lys-2-naphthylamide (value obtained by impedance spectroscopy, pH not specified in the publication, at 37°C) [Jirickova 2015]
kcat in Homo sapiens: 42 s-1 for GD4R-4-nitroanilide (mutant enzyme R96Q, in 100 mM Tris, 0.02 mM CaCl2, 0.01% (v/v) Triton X-100, 10% (v/v) DMSO, pH 8.0, at 22°C) [Smith 2013]; 45 s-1 for GD4R-4-nitroanilide (wild type enzyme, in 100 mM Tris, 0.02 mM CaCl2, 0.01% (v/v) Triton X-100, 10% (v/v) DMSO, pH 8.0, at 22°C) [Smith 2013]; 49 s-1 for GD4R-4-nitroanilide (mutant enzyme Y174R, in 100 mM Tris, 0.02 mM CaCl2, 0.01% (v/v) Triton X-100, 10% (v/v) DMSO, pH 8.0, at 22°C) [Smith 2013]; 122 s-1 for GDDDDK-4-nitroanilide (mutant enzyme Y174R, in 100 mM Tris, 0.02 mM CaCl2, 0.01% (v/v) Triton X-100, 10% (v/v) DMSO, pH 8.0, at 22°C) [Smith 2013]; 135 s-1 for GDDDDK-4-nitroanilide (wild type enzyme, in 100 mM Tris, 0.02 mM CaCl2, 0.01% (v/v) Triton X-100, 10% (v/v) DMSO, pH 8.0, at 22°C) [Smith 2013]; 148 s-1 for GDDDDK-4-nitroanilide (mutant enzyme R96Q, in 100 mM Tris, 0.02 mM CaCl2, 0.01% (v/v) Triton X-100, 10% (v/v) DMSO, pH 8.0, at 22°C) [Smith 2013]; 319 s-1 for Z-Lys-SBzl (mutant enzyme Y174R, in 100 mM Tris, 0.02 mM CaCl2, 0.01% (v/v) Triton X-100, 10% (v/v) DMSO, pH 8.0, at 22°C) [Smith 2013]; 336 s-1 for Z-Lys-SBzl (wild type enzyme, in 100 mM Tris, 0.02 mM CaCl2, 0.01% (v/v) Triton X-100, 10% (v/v) DMSO, pH 8.0, at 22°C) [Smith 2013]; 354 s-1 for Z-Lys-SBzl (mutant enzyme R96Q, in 100 mM Tris, 0.02 mM CaCl2, 0.01% (v/v) Triton X-100, 10% (v/v) DMSO, pH 8.0, at 22°C) [Smith 2013]; 58.38 s-1 for Gly-L-Asp-L-Asp-L-Asp-L-Asp-L-Lys-2-naphthylamide (at pH 8.0 and 37°C) [Melicherova 2017]
kcat/KM in Homo sapiens: 42 mM-1 s-1 for GD4K 2-naphthylamide (pH 8.4, 35°C) [Choi 2011]; 2623 mM-1 s-1 for GD4K 7-amido-4-methylcoumarin (pH 8.4, 35°C) [Choi 2011]; 109 mM-1 s-1 for formyl-Ala-Phe-Lys-4-nitroanilide (pH 8.4, 25°C) [Gasparian 2011]; 309 mM-1 s-1 for formyl-Ala-Phe-Arg-4-nitroanilide (pH 8.4, 25°C) [Gasparian 2011]; 950 mM-1 s-1 for thiobenzyl benzyloxy-carbonyl-L-lysinate (pH 8.4, 25°C) [Gasparian 2011]; 3500 mM-1 s-1 for Gly-Asp-Asp-Asp-Asp-Lys-2-naphthylamide (pH 8.4, 37°C) [Gasparian 2011]; 4600 mM-1 s-1 for GDDDDK-2-naphthylamide (soluble enzyme, in 25 mM Tris-HCl (pH 8.4), at 37°C) [Gasparian 2013]; 6052 mM-1 s-1 for GDDDDK-2-naphthylamide (phage-bound enteropeptidase catalytic subunit, in 25 mM Tris-HCl (pH 8.4), at 37°C) [Gasparian 2013]; 805 mM-1 s-1 for Gly-Asp-Asp-Asp-Asp-Lys-2-naphthylamide (value obtained by fluorescence spectroscopy, pH not specified in the publication, at 37°C) [Jirickova 2015]; 846 mM-1 s-1 for Gly-Asp-Asp-Asp-Asp-Lys-2-naphthylamide (value obtained by impedance spectroscopy, pH not specified in the publication, at 37°C) [Jirickova 2015]; 537 mM-1 s-1 for GDDDDK-4-nitroanilide (mutant enzyme R96Q, in 100 mM Tris, 0.02 mM CaCl2, 0.01% (v/v) Triton X-100, 10% (v/v) DMSO, pH 8.0, at 22°C) [Smith 2013]; 1770 mM-1 s-1 for Z-Lys-SBzl (wild type enzyme, in 100 mM Tris, 0.02 mM CaCl2, 0.01% (v/v) Triton X-100, 10% (v/v) DMSO, pH 8.0, at 22°C) [Smith 2013]; 1860 mM-1 s-1 for Z-Lys-SBzl (mutant enzyme Y174R, in 100 mM Tris, 0.02 mM CaCl2, 0.01% (v/v) Triton X-100, 10% (v/v) DMSO, pH 8.0, at 22°C) [Smith 2013]; 2150 mM-1 s-1 for Z-Lys-SBzl (mutant enzyme R96Q, in 100 mM Tris, 0.02 mM CaCl2, 0.01% (v/v) Triton X-100, 10% (v/v) DMSO, pH 8.0, at 22°C) [Smith 2013]; 2330 mM-1 s-1 for GD4R-4-nitroanilide (mutant enzyme R96Q, in 100 mM Tris, 0.02 mM CaCl2, 0.01% (v/v) Triton X-100, 10% (v/v) DMSO, pH 8.0, at 22°C) [Smith 2013]; 4530 mM-1 s-1 for GDDDDK-4-nitroanilide (wild type enzyme, in 100 mM Tris, 0.02 mM CaCl2, 0.01% (v/v) Triton X-100, 10% (v/v) DMSO, pH 8.0, at 22°C) [Smith 2013]; 6830 mM-1 s-1 for GDDDDK-4-nitroanilide (mutant enzyme Y174R, in 100 mM Tris, 0.02 mM CaCl2, 0.01% (v/v) Triton X-100, 10% (v/v) DMSO, pH 8.0, at 22°C) [Smith 2013]; 7200 mM-1 s-1 for GD4R-4-nitroanilide (wild type enzyme, in 100 mM Tris, 0.02 mM CaCl2, 0.01% (v/v) Triton X-100, 10% (v/v) DMSO, pH 8.0, at 22°C) [Smith 2013]; 18900 mM-1 s-1 for GD4R-4-nitroanilide (mutant enzyme Y174R, in 100 mM Tris, 0.02 mM CaCl2, 0.01% (v/v) Triton X-100, 10% (v/v) DMSO, pH 8.0, at 22°C) [Smith 2013]
kcat/KM in Homo sapiens: 540.56 mM-1 s-1 for Gly-L-Asp-L-Asp-L-Asp-L-Asp-L-Lys-2-naphthylamide (at pH 8.0 and 37°C) [Melicherova 2017]
Specific activity in Homo sapiens: novel assay method for detection of approximately 1 fmol of enzyme. The method depends on quantification of the release of specifically radiolabelled activation peptides from bovine trypsinogen. The assay is applicable to biological fluids such as serum [Magee 1981]; 2100 µmol/min/mg (thioredoxin/human epidermal growth factor fusion protein as substrate) [Gasparian 2006]
Function in Homo sapiens: low enzyme light chain concentrations protect hippocampal neurons against the death caused by 0.1 mM glutamate, via a proteinase activated receptor PAR1-dependent mechanism, while high concentrations of enzyme light chain causes the death of neurons mainly through necrosis [Makarova 2010]; physiological function (enteropeptidase is a serine protease secreted by the pancreas that converts inactive trypsinogen to active trypsin) [Choi 2011]; physiological function (the enzyme converts the inactive form of trypsinogen to active trypsin by endoproteolytic cleavage) [Pepeliaev 2011]; improved efficiency of fusion proteins cleavage by enteropeptidase by substitution of the Lys residue by Arg in specific cleavage sequence (Asp)4-Lys. 3-6fold lower amounts of the catalytic subunit of enteropeptidase is required for 95% cleavage of Trx/TRAIL and Trx/FGF-2 fusions with (Asp)4-Arg cleavage sequence in comparison to native sequence (Asp)4-Lys. Reduced amount of non-specifically cleaved peptide fragments are observed during cleavage of (Asp)4-Lys/Arg mutated fusions [Gasparian 2011]; physiological function (in duodenal fluid, the enzyme is responsible for causing pancreatitis in case of duodeno-pancreatic reflux) [Prohaska 2012]; physiological function (the enzyme enhances influenza A virus infection by activating trypsinogen in human cells. Exogenous enzyme expression is able to enhance the proliferation of influenza A virus in 293T human kidney cells) [Hayashi 2018]
Localisation in Homo sapiens: brush border membrane [Gasparian 2011]; membrane (transmembrane protein) [Prohaska 2012]; membrane [Simeonov 2012]
Source tissue in Homo sapiens: duodenum (localized in the brush-border of the enterocytes lining the duodenum and the first 10-20 cm of the small intestine) [Grant 1984]; duodenum (duodenal fluid) [Grant 1976, Miyoshi 1990]; duodenum (mucosa of the first and second portion of the duodenum) [Mann 1994]; jejunum (jejunal mucosa) [Mann 1994]; pancreas [Choi 2011]; small intestine (enterokinase is expressed in the proximal part, the heavy chain anchors the enzyme in the intestinal brush border membrane) [Pepeliaev 2011]; commercial preparation [Simeonov 2011]; intestine [Gasparian 2011]; carcinoma cell [Prohaska 2012]; duodenal juice [Prohaska 2012]; duodenum [Prohaska 2012]; epidermis [Prohaska 2012]; epithelial cell [Prohaska 2012]; small intestine [Prohaska 2012]
Post-translational modification in Homo sapiens: side-chain modification (contains more than 57% carbohydrate per weight) [Grant 1984]; side-chain modification (contains 47% neutral sugar and 10% amino sugar) [Grant 1976]; side-chain modification (glycoprotein) [Miyoshi 1990, Mann 1994]; proteolytic modification (secreted as a proenzyme, enterokinase converts trypsinogen to trypsin) [Mann 1994]
Variants in Homo sapiens: C112S (site-directed mutagenesis, replacement of the free cysteine residue with serine improves the refolding yield of the recombinant enzyme by 50%. The heat stability of this C112S variant was also significantly improved by supercharging) [Simeonov 2011]; even mild protein surface supercharging by mutagenesis can have pronounced effects on protein solubility and stability, overview [Simeonov 2011]; N6D/G21D/G22D/N141D/K209E (site-directed mutagenesis, the mutations lead to supercharging of the protein surface leading to 100fold increased protein solubility) [Simeonov 2011]; improved efficiency of fusion proteins cleavage by enteropeptidase by substitution of the Lys residue by Arg in specific cleavage sequence (Asp)4-Lys [Gasparian 2011]; R96Q (the mutant shows decreased specificities for substrates containing the sequences DDDDK and DDDDR, while basic pancreatic trypsin inhibitor inhibition is increased) [Smith 2013]; Y174R (the mutant shows improved specificities for substrates containing the sequences DDDDK and DDDDR, while basic pancreatic trypsin inhibitor inhibition is significantly decreased) [Smith 2013]; N6D/G21D/G22D/N142D/K210E/C112S (supercharged variant with increased solubility more than 100fold, used for crystallization) [Simeonov 2012]
Subunits in Homo sapiens: x * 205000-255000, SDS-PAGE [Grant 1976]; x * 240000 + x * 260000, SDS-PAGE [Miyoshi 1990]; trimer [Light 1989]; x * 27000, deglycosylated recombinant enzyme, SDS-PAGE, x * 37000-72000, hyperglycosylated recombinant enzyme, SDS-PAGE [Pepeliaev 2011]; the mature active enzyme is comprised of two disulfide-linked polypeptide chains. The heavy chain anchors the enzyme in the intestinal brush border membrane, whereas the light chain represents the catalytic enzyme subunit [Pepeliaev 2011]; heterodimer [Gasparian 2011]; x * 30000, enteropeptidase catalytic subunit, SDS-PAGE [Gasparian 2013]; x * 50000, SDS-PAGE [Prohaska 2012]; x * 26000, recombinant catalytic subunit, SDS-PAGE [Smith 2013]; x * 26000, enterokinase light chain, SDS-PAGE [Niu 2015]
Molecular weight in Homo sapiens: 296000 Da (gel filtration) [Grant 1976]; 240000 Da (x * 240000 + x * 260000, SDS-PAGE) [Miyoshi 1990]; 260000 Da (x * 240000 + x * 260000, SDS-PAGE) [Miyoshi 1990]; 27000 Da (x * 27000, deglycosylated recombinant enzyme, SDS-PAGE, x * 37000-72000, hyperglycosylated recombinant enzyme, SDS-PAGE) [Pepeliaev 2011]; 30000 Da (x * 30000, enteropeptidase catalytic subunit, SDS-PAGE) [Gasparian 2013]; 50000 Da (x * 50000, SDS-PAGE) [Prohaska 2012]; 26000 Da (x * 26000, recombinant catalytic subunit, SDS-PAGE) [Smith 2013]
pH optimum in Homo sapiens: 8 (in presence of 7.5 mM CaCl2) [Magee 1981]; 7.5 [Gasparian 2006]; 8 (with substrate GD4K 7-amido-4-methylcoumarin) [Choi 2011]; 8 (assay at) [Simeonov 2011]; 8.4 (assay at) [Gasparian 2011]
pH range in Homo sapiens: 6-9 [Gasparian 2006]
Temperature optimum in Homo sapiens: 22 °C (assay at) [Simeonov 2011]; 25 °C (assay at, substrate thiobenzyl benzyloxy-carbonyl-L-lysinate) [Gasparian 2011]; 37 °C (assay at, substrate Gly-Asp-Asp-Asp-Asp-Lys-2-naphthylamide) [Gasparian 2011]

References:
[Grant 1984] Grant, D.A.W.; Hermon-Taylor, J. Enterokinase (1984), Methods Enzym. Anal. , 3rd Ed. (Bergmeyer, H. U. , ed. ), 5, 143-155.
[Magee 1981] Magee, A.I.; Grant, D.A.W.; Hermon-Taylor, J.; Offord, R.E. Specific one-stage method for assay of enterokinase activity by release of radiolabelled activation peptides from alpha-N-[3H]acetyl-trypsinogen and the effect of calcium ions on the enzyme activity (1981), Biochem. J., 197, 239-244.
[Brodrick 1978] Brodrick, J.W.; Largman, C.; Hsiang, M.W.; Johnson, J.H.; Geokas, M.C. Structural basis for the specific activation of human enteropeptidase (1978), J. Biol. Chem., 253, 2737-2742.
[Grant 1976] Grant, D.A.W.; Hermon-Taylor, J. The purification of human enterokinase by affinity chromatography and immunoadsorption. Some observations on its molecular characteristics and comparisons with the pig enzyme (1976), Biochem. J., 155, 243-254.
[Miyoshi 1990] Miyoshi, Y.; Onishi, T.; Sano, T.; Komi, N. Monoclonal antibody against human enterokinase and immunohistochemica localization of the enzyme (1990), Gastroenterol. Jpn., 25, 320-327.
[Mann 1994] Mann, N.S.; Mann, S.K. Enterokinase (1994), Proc. Soc. Exp. Biol. Med., 206, 114-118.
[Light 1989] Light, A.; Janska, G. Enterokinase (enteropeptidase): comparative aspects (1989), Trends Biochem. Sci., 14, 110-112.
[Gasparian 2003] Gasparian, M.E.; Ostapchenko, V.G.; Schulga, A.A.; Dolgikh, D.A.; Kirpichnikov, M.P. Expression, purification, and characterization of human enteropeptidase catalytic subunit in Escherichia coli (2003), Protein Expr. Purif., 31, 133-139.
[Mikhailova 2005] Mikhailova, A.G.; Likhareva, V.V.; Prudchenko, I.A.; Rumsh, L.D. Effect of calcium ions on enteropeptidase catalysis (2005), Biochemistry (Moscow), 70, 1129-1135.
[Nemoda 2005] Nemoda, Z.; Sahin-Toth, M. The tetra-aspartate motif in the activation peptide of human cationic trypsinogen is essential for autoactivation control but not for enteropeptidase recognition (2005), J. Biol. Chem., 280, 29645-29652.
[Gasparian 2006] Gasparian, M.E.; Ostapchenko, V.G.; Dolgikh, D.A.; Kirpichnikov, M.P. Biochemical characterization of human enteropeptidase light chain (2006), Biochemistry (Moscow), 71, 113-119.
[Gasparian 2007] Gasparian, M.E.; Ostapchenko, V.G.; Yagolovich, A.V.; Tsygannik, I.N.; Chernyak, B.V.; Dolgikh, D.A.; Kirpichnikov, M.P. Overexpression and refolding of thioredoxin/TRAIL fusion from inclusion bodies and further purification of TRAIL after cleavage by enteropeptidase (2007), Biotechnol. Lett., 29, 1567-1573.
[Boulware 2006] Boulware, K.T.; Daugherty, P.S. Protease specificity determination by using cellular libraries of peptide substrates (CLiPS) (2006), Proc. Natl. Acad. Sci. USA, 103, 7583-7588.
[Mikhailova 2007] Mikhailova, A.G.; Likhareva, V.V.; Teich, N.; Rumsh, L.D. The ways of realization of high specificity and efficiency of enteropeptidase (2007), Protein Pept. Lett., 14, 227-232.
[Makarova 2010] Makarova, A.M.; Gorbacheva, L.R.; Savinkova, I.V.; Mikhailova, A.G.; Rumsh, L.D.; Pinelis, V.G.; Strukova, S.M. Effect of enteropeptidase on survival of cultured hippocampal neurons under conditions of glutamate toxicity (2010), Biochemistry (Moscow), 75, 1153-1159.
[Choi 2011] Choi, M.G.; Lee, E.; Chung, H.S.; Jang, S.H.; Lee, C. A fluorogenic method for measuring enteropeptidase activity: spectral shift in the emission of GD4K-conjugated 7-amino-4-methylcoumarin (2011), BMB Rep., 44, 458-461.
[Pepeliaev 2011] Pepeliaev, S.; Krahulec, J.; ?erny, Z.; Jilkova, J.; Tlusta, M.; Dostalova, J. High level expression of human enteropeptidase light chain in Pichia pastoris (2011), J. Biotechnol., 156, 67-75.
[Simeonov 2011] Simeonov, P.; Berger-Hoffmann, R.; Hoffmann, R.; Straeter, N.; Zuchner, T. Surface supercharged human enteropeptidase light chain shows improved solubility and refolding yield (2011), Protein Eng. Des. Sel., 24, 261-268.
[Gasparian 2011] Gasparian, M.E.; Bychkov, M.L.; Dolgikh, D.A.; Kirpichnikov, M.P. Strategy for improvement of enteropeptidase efficiency in tag removal processes (2011), Protein Expr. Purif., 79, 191-196.
[Gasparian 2013] Gasparian, M.E.; Bobik, T.V.; Kim, Y.V.; Ponomarenko, N.A.; Dolgikh, D.A.; Gabibov, A.G.; Kirpichnikov, M.P. Heterogeneous catalysis on the phage surface: Display of active human enteropeptidase (2013), Biochimie, 95, 2076-2081.
[Ostapchenko 2012] Ostapchenko, V.G.; Gasparian, M.E.; Kosinsky, Y.A.; Efremov, R.G.; Dolgikh, D.A.; Kirpichnikov, M.P. Dissecting structural basis of the unique substrate selectivity of human enteropeptidase catalytic subunit (2012), J. Biomol. Struct. Dyn., 30, 62-73.
[Jirickova 2015] Jirickova, K.; Gal, M.; Krahulec, J.; Hives, J. Electrochemical determination of basic biochemical properties of enzyme enterokinase (2015), Monatsh. Chem., 146, 755-759.
[Prohaska 2012] Prohaska, T.A.; Wahlmueller, F.C.; Furtmueller, M.; Geiger, M. Interaction of protein C inhibitor with the type II transmembrane serine protease enteropeptidase (2012), PLoS ONE, 7, e39262.
[Smith 2013] Smith, E.T.; Johnson, D.A. Human enteropeptidase light chain: bioengineering of recombinants and kinetic investigations of structure and function (2013), Protein Sci., 22, 577-585.
[Simeonov 2012] Simeonov, P.; Zahn, M.; Straeter, N.; Zuchner, T. Crystal structure of a supercharged variant of the human enteropeptidase light chain (2012), Proteins, 80, 1907-1910.
[Melicherova 2017] Melicherova, K.; Krahulec, J.; Safranek, M.; Liskova, V.; Hopkova, D.; Szeliova, D.; Turna, J. Optimization of the fermentation and downstream processes for human enterokinase production in Pichia pastoris (2017), Appl. Microbiol. Biotechnol., 101, 1927-1934 .
[Niu 2015] Niu, L.; Li, J.; Ji, X.; Yang, B. Efficient expression and purification of recombinant human enteropeptidase light chain in Escherichia coli (2015), Braz. Arch. Biol. Technol., 58, 216-221 .
[Hayashi 2018] Hayashi, H.; Kubo, Y.; Izumida, M.; Takahashi, E.; Kido, H.; Sato, K.; Yamaya, M.; Nishimura, H.; Nakayama, K.; Matsuyama, T. Enterokinase enhances influenza A virus infection by activating trypsinogen in human cell lines (2018), Front. Cell. Infect. Microbiol., 8, 91 .